Subunit: MT-CO1
Organism: Homo sapiens

Complexes listed under this subunit:
- MITRAC7-COX1 complex: MT-CO1, SMIM20 [CORUM; PMID 26321642]
- MITRAC12-SURF1-COX1 complex: MT-CO1, SURF1, COA3 [CORUM; PMID 23260140]